Candidate Homo sapiens genes, from OCR of the figure and alias matching: EGFR, MTOR, IRS1

Caption: Proposed mechanisms of evodiamine signaling in white adipocytes. Excess caloric intake stimulates insulin and mTOR signaling, increases adipogenesis, and causes obesity and insulin resistance. Evodiamine stimulates EGFR-ERK signaling in preadipocytes to inhibit adipogenesis (blue pathway) but also activates AMPK and inhibits insulin-stimulated mTOR-S6K signaling (red pathway) in mature adipocytes, leading to improvements of obesity and insulin resistance.
Paper: A natural compound Evo(kes) signaling for fat regulation. Hitoshi Yamashita. Cell Cycle. 2014 Sep 15;13(18):2801-2802. PMC4613549, F1
Pathway figure: Proposed mechanisms of evodiamine signaling in white adipocytes
